Peptidoglycan biosynthesis in Salmonella choleraesuis (strain SC-B67)

Class: Cell wall biogenesis

Member: Phospho-N-acetylmuramoyl-pentapeptide-transferase, gene mraY (SCH_0122), UniProt Q57TD3, EC 2.7.8.13
  UDP-N-acetyl-alpha-D-muramoyl-L-alanyl-gamma-D-glutamyl-meso-2,6-diaminopimeloyl-D-alanyl-D-alanine + di-trans,octa-cis-undecaprenyl phosphate = di-trans,octa-cis-undecaprenyl diphospho-N-acetyl-alpha-D-muramoyl-L-alanyl-D-glutamyl-meso-2,6-diaminopimeloyl-D-alanyl-D-alanine + UMP [RHEA:28386]
  Cofactors: Mg(2+)
  Location: Cell inner membrane; Multi-pass membrane protein
  Evidence for the pathway: by sequence model
Member: Biosynthetic peptidoglycan transglycosylase, gene mtgA (SCH_3264), UniProt Q57JE2, EC 2.4.99.28
  [GlcNAc-(1->4)-Mur2Ac(oyl-L-Ala-gamma-D-Glu-L-Lys-D-Ala-D-Ala)](n)-di-trans,octa-cis-undecaprenyl diphosphate + beta-D-GlcNAc-(1->4)-Mur2Ac(oyl-L-Ala-gamma-D-Glu-L-Lys-D-Ala-D-Ala)-di-trans,octa-cis-undecaprenyl diphosphate = [GlcNAc-(1->4)-Mur2Ac(oyl-L-Ala-gamma-D-Glu-L-Lys-D-Ala-D-Ala)](n+1)-di-trans,octa-cis-undecaprenyl diphosphate + di-trans,octa-cis-undecaprenyl diphosphate + H(+) [RHEA:23708]
  Location: Cell inner membrane; Single-pass membrane protein
  Evidence for the pathway: by sequence model
Member: UDP-N-acetylglucosamine 1-carboxyvinyltransferase, gene murA (SCH_3245), UniProt Q57JG1, EC 2.5.1.7
  phosphoenolpyruvate + UDP-N-acetyl-alpha-D-glucosamine = UDP-N-acetyl-3-O-(1-carboxyvinyl)-alpha-D-glucosamine + phosphate [RHEA:18681]
  Location: Cytoplasm
  Evidence for the pathway: by sequence model
Member: UDP-N-acetylenolpyruvoylglucosamine reductase, gene murB (SCH_4025), UniProt Q57H81, EC 1.3.1.98
  UDP-N-acetyl-alpha-D-muramate + NADP(+) = UDP-N-acetyl-3-O-(1-carboxyvinyl)-alpha-D-glucosamine + NADPH + H(+) [RHEA:12248]
  Cofactors: FAD
  Location: Cytoplasm
  Evidence for the pathway: by sequence model
Member: UDP-N-acetylmuramate--L-alanine ligase, gene murC (SCH_0126), UniProt Q57TC9, EC 6.3.2.8
  UDP-N-acetyl-alpha-D-muramate + L-alanine + ATP = UDP-N-acetyl-alpha-D-muramoyl-L-alanine + ADP + phosphate + H(+) [RHEA:23372]
  Location: Cytoplasm
  Function: Cell wall formation.
  Evidence for the pathway: by sequence model
Member: UDP-N-acetylmuramoylalanine--D-glutamate ligase, gene murD (SCH_0123), UniProt Q57TD2, EC 6.3.2.9
  UDP-N-acetyl-alpha-D-muramoyl-L-alanine + D-glutamate + ATP = UDP-N-acetyl-alpha-D-muramoyl-L-alanyl-D-glutamate + ADP + phosphate + H(+) [RHEA:16429]
  Location: Cytoplasm
  Function: Cell wall formation. Catalyzes the addition of glutamate to the nucleotide precursor UDP-N-acetylmuramoyl-L-alanine (UMA).
  Evidence for the pathway: by sequence model
Member: UDP-N-acetylmuramoyl-L-alanyl-D-glutamate--2,6-diaminopimelate ligase, gene murE (SCH_0120), UniProt Q57TD5, EC 6.3.2.13
  UDP-N-acetyl-alpha-D-muramoyl-L-alanyl-D-glutamate + meso-2,6-diaminopimelate + ATP = UDP-N-acetyl-alpha-D-muramoyl-L-alanyl-gamma-D-glutamyl-meso-2,6-diaminopimelate + ADP + phosphate + H(+) [RHEA:23676]
  Cofactors: Mg(2+)
  Location: Cytoplasm
  Evidence for the pathway: by sequence model
Member: UDP-N-acetylglucosamine--N-acetylmuramyl-(pentapeptide) pyrophosphoryl-undecaprenol N-acetylglucosamine transferase, gene murG (SCH_0125), UniProt Q57TD0, EC 2.4.1.227
  di-trans,octa-cis-undecaprenyl diphospho-N-acetyl-alpha-D-muramoyl-L-alanyl-D-glutamyl-meso-2,6-diaminopimeloyl-D-alanyl-D-alanine + UDP-N-acetyl-alpha-D-glucosamine = di-trans,octa-cis-undecaprenyl diphospho-[N-acetyl-alpha-D-glucosaminyl-(1->4)]-N-acetyl-alpha-D-muramoyl-L-alanyl-D-glutamyl-meso-2,6-diaminopimeloyl-D-alanyl-D-alanine + UDP + H(+) [RHEA:31227]
  Location: Cell inner membrane; Peripheral membrane protein; Cytoplasmic side
  Evidence for the pathway: by sequence model
Member: Glutamate racemase, gene murI (SCH_4020), UniProt Q57H86, EC 5.1.1.3
  L-glutamate = D-glutamate [RHEA:12813]
  Function: Provides the (R)-glutamate required for cell wall biosynthesis.
  Evidence for the pathway: by sequence model
